Organism: Fusarium proliferatum CGMCC 3.4710
Core enzymes: HR-PKS

Genes, in cluster order
- proA (XHB18925.1): alpha-galactosidase ProA
- proB: major facilitator superfamily transporter ProB
- proC (XHB18930.1): cytochrome P450 monooxygenase ProC
- proD (XHB18926.1): hypothetical protein ProD
- proE (XHB18927.1): FAD-dependent monooxygenase ProE
- proF (XHB18929.1): polyketide synthase ProF
- proG (XHB18928.1): alpha/beta hydrolase ProG
- proI (XHB18934.1): FAD-dependent monooxygenase ProI
- proJ (XHB18933.1): glycosyltransferase ProJ
- proK (XHB18932.1): hypothetical protein ProK
- proL (XHB18931.1): beta-glucosidase ProL

References: PMID 39360009, doi:10.1039/d4sc05256k

The cluster makes proliferic acid A (FunBGCs FBGC00750).